Amitriptylinoxide Drug Metabolism (PW132290)

Organism: Homo sapiens
Category: Metabolic

Description:
Amitriptylinoxide is a drug that is not metabolized by the human body as determined by current research and biotransformer analysis. Amitriptylinoxide passes through the liver and is then excreted from the body mainly through the kidney.

Proteins:
Solute carrier organic anion transporter family member 1B1 (SLCO1B1, Q9Y6L6)

Compounds and other labels in the diagram:
Liver

References:
PMID 29126136